One subsystem of Ankrah2021 - Genome scale metabolic model of Drosophila gut microbe Acetobacter fabarum (BioModels MODEL2002040002), a genome-scale metabolic model of Acetobacter fabarum: 3 reactions and 3 genes.

reaction | equation | compartment | EC | gene rule | PMID
Ornithine cyclodeaminase | Ornithine => Ammonium + L-Proline | cytoplasm | 4.3.1.12 | HK20_06595 | -
Glutamate 5-kinase | ATP + L-Glutamate => ADP + L-Glutamate 5-phosphate | cytoplasm | 2.7.2.11 | HK20_12255 | -
Pyrroline-5-carboxylate reductase | 1-Pyrroline-5-carboxylate + 2 H+ + Nicotinamide adenine dinucleotide phosphate - reduced => Nicotinamide adenine dinucleotide phosphate + L-Proline | cytoplasm | 1.5.1.2 | HK20_04550 | -

Genes: HK20_06595, HK20_12255, HK20_04550

Subsystem: Proline biosynthesis